1,6,8-trihydroxy-1H,3H-cyclohepta[c]furan-5-one (cpd34194) in ModelSEED biochemistry

formula C9H8O5, charge 0, mass 196.159; SMILES O=c1cc(O)c(O)cc2c1C(O)OC2; InChIKey ZKYGZPDAEWOILW-UHFFFAOYSA-N

MetaCyc CPD-18152

Formed in:
- O2 + Reduced flavin + 4,7-dihydroxy-2-methyl-5-oxocyclohepta-1,3,6-triene-1-carbaldehyde <=> H2O + Flavin + 1,6,8-trihydroxy-1H,3H-cyclohepta[c]furan-5-one (rxn46525)
Consumed in:
- NADPH + O2 + 1,6,8-trihydroxy-1H,3H-cyclohepta[c]furan-5-one => 2 H2O + NADP + stipitalide (rxn48313)